A pathway in Bos taurus.

How the pathway is wired:
- Hematopoietic Stem Cell (HSC) leads to Common Myeloid Progenitor (inhibited by (bta-mir-223, MIR17, MIR24A, MIR155, bta-mir-181a-1 (MIR181A-1), bta-mir-128-1 (MIR128-1), GATA1))
- Common Myeloid Progenitor leads to Myeloblast
- Common Myeloid Progenitor leads to Megakaryocyte- Erythrocyte Precursor (MEP) (inhibited by GATA1)
- Myeloblast leads to Monocyte
- Myeloblast leads to Neutrophil
- Myeloblast leads to Basophil
- Myeloblast leads to Eosinophil
- Megakaryocyte- Erythrocyte Precursor (MEP) leads to Erythrocyte Progenitor (inhibited by (bta-mir-221 (MIR221), bta-mir-150, bta-mir-223, MIR155, FLI1, GATA2))
- Megakaryocyte- Erythrocyte Precursor (MEP) leads to Megakaryocyte (inhibited by (MIR10A, bta-mir-130a (MIR130A), bta-mir-223, MIR155))
- Erythrocyte Progenitor leads to Erythrocyte
- Megakaryocyte leads to Platelets

Also drawn, without a connecting line: iHSC Reprogramming Factors (LMO2, RUN1T1, PBX1, HLF, PRDM5, ZFP37); (KITLG, IL3, IL6, IL1A, CSF2, IL1B, TPO, CD34, RUNX1, NOTCH1); (KITLG, IL3, CSF2, TPO, ITGA2B); (GATA1, TPO, CXCR4, ITGA2B, UM279, NFE2, INTB3 (ITGB3)); (EPO, MXI1, RIOK3, ACVR1B, MIR15A, GATA1, CD235a); (bta-mir-16a (MIR16A), MIR451, ABO, SPI1); Erythrocyte Transcription Factor Markers (THRB, HES6, CDH1, HMGN5, SEC14L2, TNXB, MUC1, PIM1); Megakaryocyte Transcription Factor Markers (LOXL3, TXK, GATA5, WNT11, HEXIM1, ZGLP1, EGF, TGFB1, LBX2, ELF1, ZNF792, RCAN1, FLI1, HEXIM2, NLK, MED12L, ZNF789, F2R, PADI4, MEF2C, CRLF3, PIM2); MEP-Erythocyte Common Transcription Factors (NFATC2, KCNH2, IKZF1, LYL1, STAT5A, MYB, SPI1, VAV1, CBFA2T3, KLF1, FOS, TRIM29, LMO2, NCKAP1L); MEP Transcription Factor Markers (FOSB, ZNF835, CIITA, LEF1, TRAF3IP3, GATA2, RHOH, IRF5, CD34); (CSF3, IL3, IL6, KITLG, CSF2); (IL5, CSF2, IL3); (CSF1, IL3, IL6, KITLG, CSF2); CSF2; GP9

Members (92): FOSB, ZNF835, CIITA, LEF1, TRAF3IP3, GATA2, RHOH, IRF5, CD34, THRB, HES6, CDH1, HMGN5, SEC14L2, TNXB, MUC1, PIM1, NFATC2, KCNH2, IKZF1, LYL1, STAT5A, MYB, SPI1, VAV1, CBFA2T3, KLF1, FOS, TRIM29, LMO2, NCKAP1L, CSF3, IL5, CSF1, GATA1, PBX1, HLF, PRDM5, ZFP37, KITLG, TPO, IL3, EPO, IL6, IL1A, CSF2, IL1B, CXCR4, MXI1, RIOK3, ACVR1B, MIR15A, bta-mir-223, MIR17, MIR155, MIR181A-1, MIR128-1, MIR10A, MIR130A, MIR16A, MIR451, MIR221, bta-mir-150, ABO, ITGA2B, GP9, RUNX1, NOTCH1, FLI1, NFE2, ITGB3, LOXL3, TXK, GATA5, WNT11, HEXIM1, ZGLP1, EGF, TGFB1, LBX2, ELF1, ZNF792, RCAN1, HEXIM2, NLK, MED12L, ZNF789, F2R, PADI4, MEF2C, CRLF3, PIM2

Compounds: UM279

This is the pathway: Hematopoietic stem cell differentiation
Organism: Bos taurus. WikiPathways WP3174.
This pathway was inferred from Homo sapiens pathway WP2849 with a 50.0% conversion rate.
Classified as: Interleukin mediated signaling pathway; peripheral blood stem cell

Growth factors and miRNA regulating differentiation of hematopoietic stem cells (HSC) to various blood-related cell types. Note that myeloblasts branch off separately from erythrocytes and megakaryocytes. Adapted from an open access image attributed to ZooFari and Mikael Häggström (http://en.wikipedia.org/wiki/User:Mikael_H%C3%A4ggstr%C3%B6m/Gallery#Medical_collaborations) and augmented from literature and NHLBI Progenitor Cell Biology Consortium (PCBC) collaborators.

Notes on components:
- UM279: Patented derivative of Pyrimido[4,5-b]indole
Literature for components:
- CXCR4: PMID 22617791
- MIR15A: PMID 22617791
- bta-mir-16a (MIR16A): PMID 20549139
- MIR451: PMID 20549139
- bta-mir-221 (MIR221): PMID 20549139
- bta-mir-150: PMID 20549139
- GATA2: PMID 20549139
References:
- Riddell J et al. (2014) Reprogramming committed murine blood cells to induced hematopoietic stem cells with defined factors. Cell. PMID 24766805
- Zhang L et al. (2012) MicroRNAs in erythroid and megakaryocytic differentiation and megakaryocyte-erythroid progenitor lineage commitment. Leukemia. PMID 22617791
- Slavov SN et al. (2010) The role of micro-ribonucleic acids in normal hematopoiesis and leukemic T-lymphogenesis. Braz J Med Biol Res. PMID 20549139